# ILF3-RAN-XPO5-ZNF346 complex

Organism: Homo sapiens
Source: CORUM
Cell line: HeLa cells
Purification: anti tag coimmunoprecipitation
Reference: PMID 15254228

ZNF346 (JAZ) is an unusual dsRNA-binding protein that binds its target RNAs with high affinity via C2H2 zinc fingers. It is a nuclear protein at steady state but is highly dynamic within the nucleus and undergoes nucleocytoplasmic shuttling. For the analyses the constitutively active variant RanQ69L was used.

Subunits (4):
- ILF3 (interleukin enhancer binding factor 3): Interleukin enhancer-binding factor 3
- ZNF346 (zinc finger protein 346): Zinc finger protein 346
- XPO5 (exportin 5): Exportin-5
- RAN (RAN, member RAS oncogene family): GTP-binding nuclear protein Ran

Synonyms: ILF3-RAN-XPO5-JAZ complex
Functions: nucleus; cytoplasm; RNA export from nucleus; protein export from nucleus
